# sesamin methylene transferase
EC 2.1.5.1
Class: Transferases > Transferring one-carbon groups > Methylenetransferases
Systematic name: (+)-sesamin:tetrahydrofolate N-methylenetransferase
Also called: sesA (gene name)

[Reaction]
(1) (+)-sesamin + tetrahydrofolate = (+)-demethylpiperitol + 5,10-methylenetetrahydrofolate
(2) (+)-demethylpiperitol + tetrahydrofolate = (+)-didemethylpinoresinol + 5,10-methylenetetrahydrofolate

[Reactions in KEGG]
Sesamin + Tetrahydrofolate <=> (+)-Demethylpiperitol + 5,10-Methylenetetrahydrofolate (R11955)
(+)-Demethylpiperitol + Tetrahydrofolate <=> (+)-Didemethylpinoresinol + 5,10-Methylenetetrahydrofolate (R11956)

[Substrates]
(+)-sesamin; tetrahydrofolate; (+)-demethylpiperitol

[Products]
(+)-demethylpiperitol; 5,10-methylenetetrahydrofolate; (+)-didemethylpinoresinol

[Comment]
This enzyme was characterized from the bacterium Sinomonas sp. No.22. It catalyses a cleavage of a methylene bridge, followed by the transfer of the methylene group to tetrahydrofolate. The enzyme is also active with (+)-episesamin, (-)-asarinin, (+)-sesaminol, (+)-sesamolin, and piperine.

[Orthologs]
sesamin methylene transferase (sesA, K22578)

[History]
EC 2.1.5.1 created 2018

[References]
Kumano T et al. Discovery of a sesamin-metabolizing microorganism and a new enzyme. Proc Natl Acad Sci U S A 113:9087-92 (2016) PMID:27444012
